# CD44+CD74
Organism: Homo sapiens

Ligands in cell-cell communication lists:
MIF (Macrophage migration inhibitory factor): listed by CellChatDB (via LIANA), Cellinker (via LIANA), LIANA consensus